Ligand: TDI-015051
Type: synthetic organic

Targets:
CoV Non-structural protein 14 (inhibitor, inhibition; pIC50 9.8; sars-cov-2; PMID 39663451)
CYP3A4 [CYP3A4] (inhibitor, inhibition; pIC50 7.7; human; PMID 39663451)